Pathway: ubiquinone biosynthesis
Organism: Salmonella paratyphi A (strain ATCC 9150 / SARB42)

Class: Cofactor biosynthesis

Member: 4-hydroxybenzoate octaprenyltransferase, gene ubiA (SPA4051), UniProt Q5PL17, EC 2.5.1.39
  all-trans-octaprenyl diphosphate + 4-hydroxybenzoate = 4-hydroxy-3-(all-trans-octaprenyl)benzoate + diphosphate [RHEA:27782]
  Cofactors: Mg(2+)
  Location: Cell inner membrane; Multi-pass membrane protein
  Function: Catalyzes the prenylation of para-hydroxybenzoate (PHB) with an all-trans polyprenyl group. Mediates the second step in the final reaction sequence of ubiquinone-8 (UQ-8) biosynthesis, which is the condensation of the polyisoprenoid side chain with PHB, generating the first membrane-bound Q intermediate 3-octaprenyl-4-hydroxybenzoate.
  Evidence for the pathway: by sequence model
Member: Chorismate pyruvate-lyase, gene ubiC (SPA4050), UniProt Q5PL18, EC 4.1.3.40
  chorismate = 4-hydroxybenzoate + pyruvate [RHEA:16505]
  Location: Cytoplasm
  Evidence for the pathway: by sequence model
Member: 3-octaprenyl-4-hydroxybenzoate carboxy-lyase, gene ubiD (SPA3819), UniProt Q5PKQ5, EC 4.1.1.98
  a 4-hydroxy-3-(all-trans-polyprenyl)benzoate + H(+) = a 2-(all-trans-polyprenyl)phenol + CO2 [RHEA:41680]
  Cofactors: prenylated FMN, Mn(2+)
  Location: Cell membrane; Peripheral membrane protein
  Evidence for the pathway: by sequence model
Member: Ubiquinone/menaquinone biosynthesis C-methyltransferase UbiE, gene ubiE (SPA3811), UniProt Q5PKP4, EC 2.1.1.163, 2.1.1.201
  a 2-demethylmenaquinol + S-adenosyl-L-methionine = a menaquinol + S-adenosyl-L-homocysteine + H(+) [RHEA:42640]
  a 2-methoxy-6-(all-trans-polyprenyl)benzene-1,4-diol + S-adenosyl-L-methionine = a 5-methoxy-2-methyl-3-(all-trans-polyprenyl)benzene-1,4-diol + S-adenosyl-L-homocysteine + H(+) [RHEA:28286]
  Function: Methyltransferase required for the conversion of demethylmenaquinol (DMKH2) to menaquinol (MKH2) and the conversion of 2-polyprenyl-6-methoxy-1,4-benzoquinol (DDMQH2) to 2-polyprenyl-3-methyl-6-methoxy-1,4-benzoquinol (DMQH2).
  Evidence for the pathway: by sequence model
Member: Ubiquinone biosynthesis O-methyltransferase, gene ubiG (SPA0588), UniProt Q5PCY1, EC 2.1.1.222, 2.1.1.64
  a 3-demethylubiquinol + S-adenosyl-L-methionine = a ubiquinol + S-adenosyl-L-homocysteine + H(+) [RHEA:44380]
  a 3-(all-trans-polyprenyl)benzene-1,2-diol + S-adenosyl-L-methionine = a 2-methoxy-6-(all-trans-polyprenyl)phenol + S-adenosyl-L-homocysteine + H(+) [RHEA:31411]
  Evidence for the pathway: by sequence model
Regulator: Probable protein kinase UbiB, gene ubiB (SPA3813), UniProt Q5PKP2, EC 2.7.-.-
  Location: Cell inner membrane; Multi-pass membrane protein
  Function: Is probably a protein kinase regulator of UbiI activity which is involved in aerobic coenzyme Q (ubiquinone) biosynthesis.
